Pathway: L-leucine biosynthesis
Organism: Pseudoalteromonas translucida (strain TAC 125)

Class: Amino-acid biosynthesis

Sub-pathway: L-leucine from 3-methyl-2-oxobutanoate
Step 2 of 4: 3-isopropylmalate dehydratase large subunit, gene leuC (PSHAa2892), UniProt Q3IJS4, EC 4.2.1.33
  (2R,3S)-3-isopropylmalate = (2S)-2-isopropylmalate [RHEA:32287]
  Cofactors: [4Fe-4S] cluster
  Function: Catalyzes the isomerization between 2-isopropylmalate and 3-isopropylmalate, via the formation of 2-isopropylmaleate.
  Evidence for the pathway: by sequence model
Step 2 of 4: 3-isopropylmalate dehydratase small subunit, gene leuD (PSHAa2891), UniProt Q3IJS5, EC 4.2.1.33
  (2R,3S)-3-isopropylmalate = (2S)-2-isopropylmalate [RHEA:32287]
  Function: Catalyzes the isomerization between 2-isopropylmalate and 3-isopropylmalate, via the formation of 2-isopropylmaleate.
  Evidence for the pathway: by sequence model
Step 3 of 4: 3-isopropylmalate dehydrogenase, gene leuB (PSHAa2893), UniProt Q3IJS3, EC 1.1.1.85
  (2R,3S)-3-isopropylmalate + NAD(+) = 4-methyl-2-oxopentanoate + CO2 + NADH [RHEA:32271]
  Cofactors: Mg(2+), Mn(2+)
  Location: Cytoplasm
  Function: Catalyzes the oxidation of 3-carboxy-2-hydroxy-4-methylpentanoate (3-isopropylmalate) to 3-carboxy-4-methyl-2-oxopentanoate. The product decarboxylates to 4-methyl-2 oxopentanoate.
  Evidence for the pathway: by sequence model
